Protein lipoylation via endogenous pathway in Porphyromonas gingivalis (strain ATCC BAA-308 / W83)

Class: Protein modification

Sub-pathway: protein N(6)-(lipoyl)lysine from octanoyl-[acyl-carrier-protein]
Step 1 of 2: Octanoyltransferase, gene lipB (PG_1343), UniProt Q7MUY1, EC 2.3.1.181
  octanoyl-[ACP] + L-lysyl-[protein] = N(6)-octanoyl-L-lysyl-[protein] + holo-[ACP] + H(+) [RHEA:17665]
  Location: Cytoplasm
  Evidence for the pathway: by sequence model
Step 2 of 2: Lipoyl synthase, gene lipA (PG_0504), UniProt Q7MWT4, EC 2.8.1.8
  [[Fe-S] cluster scaffold protein carrying a second [4Fe-4S](2+) cluster] + N(6)-octanoyl-L-lysyl-[protein] + 2 oxidized [2Fe-2S]-[ferredoxin] + 2 S-adenosyl-L-methionine + 4 H(+) = [[Fe-S] cluster scaffold protein] + N(6)-[(R)-dihydrolipoyl]-L-lysyl-[protein] + 4 Fe(3+) + 2 hydrogen sulfide + 2 5'-deoxyadenosine + 2 L-methionine + 2 reduced [2Fe-2S]-[ferredoxin] [RHEA:16585]
  Cofactors: [4Fe-4S] cluster
  Location: Cytoplasm
  Function: Catalyzes the radical-mediated insertion of two sulfur atoms into the C-6 and C-8 positions of the octanoyl moiety bound to the lipoyl domains of lipoate-dependent enzymes, thereby converting the octanoylated domains into lipoylated derivatives.
  Evidence for the pathway: by sequence model
